MNXR203642: reaction in the MetaNetX namespace

Reaction: N-acetyl-D-galactosamine + an alpha-D-Gal-(1->3)-[alpha-L-Fuc-(1->2)]-beta-D-Gal-(1->4)-beta-D-GlcNAc derivative = a beta-D-GalNAc-(1->3)-alpha-D-Gal-(1->3)-[alpha-L-Fuc-(1->2)]-beta-D-Gal-(1->4)-beta-D-GlcNAc derivative + H2O
Not balanced or not checked.

The same reaction in each source database:
- Rhea 82815: a beta-D-GalNAc-(1->3)-alpha-D-Gal-(1->3)-[alpha-L-Fuc-(1->2)]-beta-D-Gal-(1->4)-beta-D-GlcNAc derivative + H2O = an alpha-D-Gal-(1->3)-[alpha-L-Fuc-(1->2)]-beta-D-Gal-(1->4)-beta-D-GlcNAc derivative + N-acetyl-D-galactosamine
